Ccdc154 mouse PMID:33614666
GO-CAM causal activity model. Organism: Mus musculus.

Activities:
1. activity of Ccdc154 [PMID 33614666]
   occurs in: otic capsule [PMID 33614666]
   is causally upstream of or within bone remodeling [PMID 33614666]

2. activity of Ccdc154 [PMID 33614666]
   is causally upstream of or within sensory perception of sound [PMID 33614666]

Gene products: Ccdc154